A glycan

## Properties
* Mass: 1364.2
* Composition: (Gal)3 (Glc)1 (GlcNAc)2 (Neu5Ac)1

This glycan is (Gal)3 (Glc)1 (GlcNAc)2 (Neu5Ac)1.
KEGG glycan G12193

## Cross-references
* CCSD
* GlyTouCan: G74553FZ
* JCGGDB: JCGG-STR015885
